Pathway figure: Model of PHO pathway in two yeast species
Paper: Systematic Screen of Schizosaccharomyces pombe Deletion Collection Uncovers Parallel Evolution of the Phosphate Signal Transduction Pathway in Yeasts  . Theresa C. Henry, et al. Eukaryot Cell. 2011 Feb;10(2):198-206. PMC3067400, F9
Possible Homo sapiens genes, matched automatically to the figure's text: PCSK2, AIRE

Caption: Model of PHO pathway in two yeast species. See the introduction for a discussion of the PHO pathway in S. cerevisiae. The proposed PHO pathway in S. pombe shares at least four genes in common with S. cerevisiae, and they are indicated by the blue circles. We hypothesize that IP7 levels increase in response to phosphate starvation in a manner very similar to that of S. cerevisiae; these increased levels activate directly or indirectly the Pho7 protein (yellow circle). There are other genes involved, but their predicted role in the pathway is unclear, and they are indicated by empty circles. spcc1393.13+ and csk1+ must act upstream of the transcription factors based on epistasis experiments, but whether they regulate IP7 levels is unknown. Additionally, gpa2+ and pka1+ do not suppress the constitutive phenotypes, so they could be acting separately from the pathway, influencing IP7 levels, regulating the activation of Pho7 or Snf5 in a redundant manner, or regulating the secretion of Pho1. The genes in green circles are hypothesized to be regulating the secretion of Pho1.
